RHEA:80219: motiol + 3 reduced [NADPH--hemoprotein reductase] + 3 O2 = 4beta-carboxyl motiol + 3 oxidized [NADPH--hemoprotein reductase] + 4 H2O + 4 H(+)

Left side:
- motiol: CHEBI:231458; formula C30H50O, charge 0; SMILES CC(C)[C@H]1CC[C@@H]2[C@]1(C)CC[C@]1(C)C3=CC[C@H]4C(C)(C)[C@@H](O)CC[C@]4(C)[C@H]3CC[C@@]21C
- 3 x reduced [NADPH--hemoprotein reductase]: GENERIC:11964; reactive part FMNH2 (CHEBI:57618)
- 3 x O2 [dioxygen]: CHEBI:15379; formula O2, charge 0; SMILES O=O
Right side:
- 4beta-carboxyl motiol [4β-carboxyl motiol]: CHEBI:231459; formula C30H47O3, charge -1; SMILES CC(C)[C@H]1CC[C@@H]2[C@]1(C)CC[C@]1(C)C3=CC[C@@H]4[C@](C)(CC[C@H](O)[C@@]4(C)C(=O)[O-])[C@H]3CC[C@@]21C
- 3 x oxidized [NADPH--hemoprotein reductase]: GENERIC:11965; reactive part FMN (CHEBI:58210)
- 4 x H2O [water]: CHEBI:15377; formula H2O, charge 0; SMILES O
- 4 x H(+) [hydron]: CHEBI:15378; formula H, charge 1; SMILES [H+]
Reaction SMILES (left to right): [H][C@@]12CC[C@H](C(C)C)[C@@]1(C)CC[C@]1(C)/C3=C/C[C@@]4([H])C(C)(C)[C@@H](O)CC[C@]4(C)[C@@]3([H])CC[C@@]21C.CC1=C(C)C=C2C(=C1)NC1=C(NC(=O)NC1=O)N2C[C@H](O)[C@H](O)[C@H](O)COP(=O)([O-])[O-].CC1=C(C)C=C2C(=C1)NC1=C(NC(=O)NC1=O)N2C[C@H](O)[C@H](O)[C@H](O)COP(=O)([O-])[O-].CC1=C(C)C=C2C(=C1)NC1=C(NC(=O)NC1=O)N2C[C@H](O)[C@H](O)[C@H](O)COP(=O)([O-])[O-].O=O.O=O.O=O>>[H][C@@]12CC[C@H](C(C)C)[C@@]1(C)CC[C@]1(C)/C3=C/C[C@]4([H])[C@](C)(CC[C@H](O)[C@@]4(C)C(=O)[O-])[C@@]3([H])CC[C@@]21C.CC1=C(C)C=C2C(=C1)/N=C1/C(=O)[N-]C(=O)N=C1N2C[C@H](O)[C@H](O)[C@H](O)COP(=O)([O-])[O-].CC1=C(C)C=C2C(=C1)/N=C1/C(=O)[N-]C(=O)N=C1N2C[C@H](O)[C@H](O)[C@H](O)COP(=O)([O-])[O-].CC1=C(C)C=C2C(=C1)/N=C1/C(=O)[N-]C(=O)N=C1N2C[C@H](O)[C@H](O)[C@H](O)COP(=O)([O-])[O-].[H]O[H].[H]O[H].[H]O[H].[H]O[H].[H+].[H+].[H+].[H+]
Status: approved, chemically balanced.

Enzymes curated in Swiss-Prot (1 proteins, 1 organisms):
- Polytolypa hystricis (strain UAMH7299): polC, Cytochrome P450 monooxygenase polC (A0A2B7YFS5; physiological direction left-to-right; experimental; PMID:36602159)

Literature: PMID:36602159
